Regulator: NR2E1 (nuclear receptor subfamily 2 group E member 1)
Organism: Homo sapiens
Source: CollecTRI2
Regulator class: DNA-binding transcription factor
Content: signed links from curated resources and from text mining of abstracts (ExTRI2); counts in brackets are statements of an increase or a decrease

Activated targets (7):
- CBX7 (chromobox 7): ExTRI2; PMID 25328137
- CDKN2A (cyclin dependent kinase inhibitor 2A): ExTRI2; PMID 25328137
- FABP7 (fatty acid binding protein 7): Pavlidis2021; PMID 22194602
- GADD45G (growth arrest and DNA damage inducible gamma): Pavlidis2021; PMID 22194602
- GFAP (glial fibrillary acidic protein): Pavlidis2021; PMID 22194602
- NFE2L2 (NFE2 like bZIP transcription factor 2): ExTRI2; PMID 26649147
- VEGFA (vascular endothelial growth factor A): NTNU Curated; PMID 23213445

Repressed targets (5):
- NR2E1 (nuclear receptor subfamily 2 group E member 1): NTNU Curated, Pavlidis2021 (0 up, 2 down); PMID 22194602
- PTEN (phosphatase and tensin homolog): ExTRI2, TFactS, DoRothEA_A (0 up, 2 down); PMID 18391013, 25328137, 36321378
- PLCE1 (phospholipase C epsilon 1): TFactS, DoRothEA_A
- CDKN1A (cyclin dependent kinase inhibitor 1A): ExTRI2, NTNU Curated, Pavlidis2021 (0 up, 2 down); PMID 21957244, 22194602, 25328137
- PAX2 (paired box 2): TFactS, DoRothEA_A

Targets with no sign in the literature, given a positive sign by the database's default rules (1):
- LHX2 (LIM homeobox 2): ExTRI2; PMID 26204903
